Pathway figure: A Novel Mechanism of Skin Tumor Promotion Involving Interferon-gamma (IFNG)/Signal Transducer and Activator of Transcription-1 (Stat1) Signaling
Paper: A Novel Mechanism of Skin Tumor Promotion Involving Interferon-gamma (IFNγ)/Signal Transducer and Activator of Transcription-1 (Stat1) Signaling. Ronald Bozeman, et al. Mol Carcinog. ;54(8):642-653. PMC4139479, Figure 6
Possible Homo sapiens genes, matched automatically to the figure's text: IFNG, IFNGR1, JAK1

Caption: Treatment of mouse skin with CHRY leads to the upregulation of IFNγ in the epidermis. The actual cellular source of the IFNγ produced in the epidermis after treatment with CHRY is not known at the present time. Increased levels of IFNγ lead to activation of its receptor on keratinocytes and subsequent downstream signaling events. Because both TPA and CHRY cause an initial activation (i.e., phosphorylation) of Stat1, the subsequent induction of IRF-1 and uStat1 must occur through a process unique to this pathway. Several mechanisms could explain this difference and may involve both the canonical (pStat1 homodimers) as well as a novel non-canonical pathway involving the translocation of a complex containing IFNγR1/Jak2/pStat1 to the nucleus where it binds to the IRF-1 promoter and induces transcription of IRF-1. Upregulated IRF-1 then leads to increased transcription of a number of genes, including uStat1, iNos and Cox-2 as well as others that ultimately contribute to the skin tumor promoting action of CHRY. Both pStat1 and IRF-1 have been shown to interact with NFκB, which may also play a role in altered expression of some genes.
